1-deoxy-D-xylulose 5-phosphate biosynthesis in Kocuria rhizophila (strain ATCC 9341 / DSM 348 / NBRC 103217 / DC2201)

Class: Metabolic intermediate biosynthesis

Sub-pathway: 1-deoxy-D-xylulose 5-phosphate from D-glyceraldehyde 3-phosphate and pyruvate
Step 1 of 1: 1-deoxy-D-xylulose-5-phosphate synthase, gene dxs (KRH_14140), UniProt B2GJ56, EC 2.2.1.7
  D-glyceraldehyde 3-phosphate + pyruvate + H(+) = 1-deoxy-D-xylulose 5-phosphate + CO2 [RHEA:12605]
  Cofactors: Mg(2+), thiamine diphosphate
  Evidence for the pathway: by sequence model
